N-(1-naphthyl)ethylenediamine
Homo sapiens, Comparative Toxicogenomics Database, MeSH C008588

Interactions in context:
- FNDC8 gene SNP affects the susceptibility to N-(1-naphthyl)ethylenediamine (PMID 25622337)
- PCBP3 gene SNP affects the susceptibility to N-(1-naphthyl)ethylenediamine (PMID 25622337)
